Organism: Rattus norvegicus
Source: CORUM
Cell line: Hippocampal neurons
Purification: coimmunoprecipitation
Reference: PMID 15665879

Subunits (5):
- Plcg1 (phospholipase C, gamma 1): 1-phosphatidylinositol 4,5-bisphosphate phosphodiesterase gamma-1 
- Shc1 (SHC adaptor protein 1): SHC-transforming protein 1 
- Dlg4 (discs large MAGUK scaffold protein 4): Disks large homolog 4
- Grin1 (glutamate ionotropic receptor NMDA type subunit 1): Glutamate receptor ionotropic, NMDA 1
- Ntrk2 (neurotrophic receptor tyrosine kinase 2): BDNF/NT-3 growth factors receptor

Complex: PSD-95-TrkB complex
The authors show that cAMP modulates TrkB signaling in two ways: cAMP gates BDNF-induced TrkB phosphorylation and cAMP facilitates the distribution of TrkB into the PSD in the spines of hippocampal neurons. They propose that cAMP gating occurs at the TrkB receptor level, rather than at intracellular signaling molecules.
Functions: cAMP-mediated signaling; transmembrane receptor protein tyrosine kinase signaling pathway; action potential; neuronal action potential propagation; neuronal action potential; neuron differentiation; central nervous system development; synapse assembly
